Gap 26 peptide
Rattus norvegicus, Comparative Toxicogenomics Database, MeSH C514423

Interactions in context:
- Gap 26 peptide inhibits the reaction [perfluorooctane sulfonic acid results in increased expression of GJA1 protein] (PMID 35934180)

Effects on cell and tissue processes:
- Gap 26 peptide inhibits the reaction [perfluorooctane sulfonic acid results in increased positive regulation of apoptotic process], in Cell Line (PMID 35934180)
